cytochrome c4 precursor (cc4, PA5490)

Organism: Pseudomonas aeruginosa PAO1
Location: Outer Membrane Vesicle
Specific function: electron carrier activity, heme binding, iron ion binding